Possible Homo sapiens genes, matched automatically to the figure's text: STAT3, MAPK12, STAT4, STAT1, STAT2, MAPK14, MAPK11, MAPK13, PIK3R6, PIK3R5, PIK3R4, PIK3CA, PIK3CB, PIK3CD, STAT5B, PIK3R3, COX6B1, COX7A1, COX7A2, COX7B, STAT5A, STAT6, TLR1, TLR2, COX8C, COX4I2, COX5A, PIK3CG, MAPK1, CHUK, IKBKB, MAPK3, MAPK8, MAPK9, MAPK10, AKT3, AKT1, AKT2, FOS, FOSB, FOSL2, JUN, JUNB, JUND, FOSL1, COX11, COX17, COX6B2, COX4I1, COX5B, COX6A1, COX6A2, MYD88, IKBKG, NFKB1, COX7B2, COX8A, COX10, COX15, CD209, NCAPG2

Caption: The signalling pathway induced by ManLAM. (1) Recognition of ManLAM by MR and DC-SIGN mediates the phagocytosis of M.tb. (2) MR mediates the enhanced expression of the transcription regulatory factor PPAR-γ and the subsequent upregulation of transcription of the signal transducer and activator of transcription (STAT)-5α. ManLAM binding to MR leads to activation of MAPK-p38-mediated cytosolic phospholipase A2 (cPLA2), which drives the release and hydrolysis of arachidonic acids (AA) from the plasma membrane to generate the ligand (15-deoxy-Δ12,14 PGJ2, 15-d-PGJ2) for PPARγ. PPARγ activation leads to the activation of STAT-5α. (3) The TLR2 signalling pathway is triggered by ManLAM. ManLAM recognition by TLR1/2 and TLR2/6 drives the MyD88-dependent pathway. MyD88 activation results in activation of NF-κB, AP-1, MAPK p38 and ERK1/2. Phosphorylation of PI3 K and AKT is required for NF-κB and AP-1 activation. Lys48 (K48) -linked ubiquitination of NEMO is also involved in the upstream signal transduction of NF-κB.
Paper: Mycobacterial mannose-capped lipoarabinomannan: a modulator bridging innate and adaptive immunity. Kai-Liang Zhou, et al. Emerg Microbes Infect. 2019;8(1):1168-1177. PMC6713153, Figure 2
Pathway figure: Signalling pathway induced by ManLAM
